FANCM
Organism: Homo sapiens

Complexes listed under this subunit:
1. FANCM, RMI2, RMI1 [PDB; PDB:4day]
2. CENPX, FANCM, CENPS, TOPBP1, FAAP24 [KEGG-MEDICUS]
3. FANCM x2, FAAP24 x2 [PDB, SPIKE; PDB:4bxo, PDB:9hjo, PDB:4m6w]
4. FANCM/FAAP24/hCLK2: FANCM, FAAP24, TELO2 [Compleat; PMID 18995830]
5. FANCM-MHF complex: CENPX x6, FANCM x3, CENPS x6 [Compleat, PDB; PDB:4e45, PDB:4drb]
6. FA core complex (Fanconi anemia core complex): FANCG, FANCA, FANCC, FANCM, FANCB, FANCE, FANCF [CORUM, Compleat; PMID 16116434]
7. Fanconi anemia FANCM-FAAP24-MHF anchoring complex: CENPX x2, FANCM, CENPS x2, FAAP24 [ComplexPortal; PMID 20347429, 14755292, 24773018; PDB:4E45, PDB:4BXO, PDB:4NDY, PDB:4NE1, PDB:4M6W, PDB:4NE6, PDB:4E44, PDB:4DRB]